6-hydroxychrysene
Rattus norvegicus, Comparative Toxicogenomics Database, MeSH C087203

Interactions in context:
- [Methylcholanthrene results in increased expression of UGT1A1 protein] which results in increased glucuronidation of 6-hydroxychrysene (PMID 1435739)
- UGT1A1 protein results in increased glucuronidation of 6-hydroxychrysene (PMID 1435739)
